COLEC11
Type: protein
Organism: Homo sapiens
Identifier: Q9BWP8
Protein name: Collectin-11

Curated causal relations that act on it:
1. PAMPs (stimulus) up-regulates the activity of COLEC11 by binding.
  Evidence (PMID 20956340; in vitro): We finally show that CL-11 binds to intact bacteria, fungi, and viruses and that CL-11 decreases influenza A virus infectivity and forms complexes with DNA it is conceivable that CL-11 plays a role in activation of the complement system and in the defense against invading microorganisms.